Metabolic Alterations in Sepsis
Metabolic Alterations in Sepsis. Weronika Wasyluk, et al. J Clin Med. 2021 Jun;10(11):2412. PMC8197843, F2

Production of energy in the mitochondria. (A) Physiological conditions. Mitochondria are formed from the permeable outer membrane, the intermembrane space, the selectively permeable inner membrane and the matrix. In the inner membrane, there are electron transport chain enzymes and ATP synthase. The tricarboxylic acid (TCA) cycle and β-oxidation enzymes are contained in the mitochondrion. The energy released during the oxidation of energy substrates is available inside the mitochondria in the form of reducing equivalents. The electron transport chain (ETC) (b) collects and transports the reducing equivalents, directing them to react with oxygen to form water. ETC is made up of four large protein complexes embedded in the inner mitochondrial membrane. The flow of electrons through the respiratory chain is driven by the redox potential difference and is mediated by three of the complexes (I, III, IV), substrates having a more positive potential than NAD+/NADH transfer electrons to complex III via complex II (instead of I). The flow of electrons through complexes I, III and IV causes the displacement of protons through the inner mitochondrial membrane—from the matrix to the intermembrane space. This allows the creation of a proton gradient that drives the synthesis of ATP. Proton-motive force (PMF), created by ions accumulating in the mesothelial space, is used by the ATP synthase (c) located in the inner mitochondrial membrane—it attaches a phosphate residue to adenosine diphosphate, creating ATP []. The inner mitochondrial membrane is impermeable to nicotinamide adenine dinucleotide (NADH), which is continuously produced in the cytosol by the glycolytic pathway. The transfer of reducing equivalents from NADH across the inner mitochondrial membrane requires the presence of a pair of dehydrogenase-conjugated substrates on both sides of the membrane, a system known as a substrate shuttles. Two types of substrate shuttles are involved in the transfer of reducing equivalents across the inner mitochondrial membrane—the glycerophosphate shuttle and the malate-aspartate shuttle (a) []. (B) Sepsis. In the course of sepsis, the expression and activity of some electron transport chain (ETC) complexes (b) are reduced. This may reduce the efficiency of ETC, whose role is to generate a proton gradient that drives the synthesis of ATP (c). Loss of some copies of mitochondrial DNA (mtDNA), which contains information on key subunits of the ECT complexes, has also been reported. In addition, sepsis can impair the operation of the substrate shuttle. Legend: gray color—insufficient ETC complexes and disturbed cellular processes.
